# (Gal)3 (GlcNAc)5 (LFuc)1 (Man)3 (Neu5Ac)3
KEGG glycan G00431

Properties
- Mass: 3026.8
- Composition: (Gal)3 (GlcNAc)5 (LFuc)1 (Man)3 (Neu5Ac)3

Cross-references
- CCSD
- :
- 2997
- 2999
- 5152
- 8077
- 9818
- 23819
- 31339
- 41815
- 42626
- 42628
- GlyTouCan:
- G25902AL
- JCGGDB:
- JCGG-STR008066

References
- Spellman MW et al. Carbohydrate structures of human tissue plasminogen activator expressed in Chinese hamster ovary cells. J Biol Chem 264:14100-11 (1989) PMID:2503511
